Type: protein
Organism: Homo sapiens

Curated causal relations that act on it:
- CDX2/PAX6/P300 (complex: PAX6, EP300, CDX2) increases the expression of [this protein] by transcriptional regulation (indirect).
  Evidence (PMID 10506141; Homo sapiens): Pax-6 and cdx-2 also directly interacted with one another at the protein level. pax-6, bound to its dna recognition site in the glucagon g1 promoter element, tethered cdx-2 to the molecular complex of pax-6 and p300. Further, we found that the presence of cdx-2 enhanced the interaction of pax-6 with p300, thus establishing a molecular complex of transcription factors implicated in tissue-specific glucagon gene expression with the basal transcriptional machinery.
- PAX6 (Paired box protein Pax-6) increases the expression of [this protein] by transcriptional regulation (indirect).
  Evidence (PMID 12783165; Homo sapiens, BHK-21 cell): In the heterologous cell line BHK-21, Pdx1 inhibited by 60 to 80% the activation of the alpha-cell specific element G1 conferred by Pax-6 and/or Cdx-2/3. Although Pdx1 could bind three AT-rich motifs within G1, two of which are binding sites for Pax-6 and Cdx-2/3, the affinity of Pdx1 for G1 was much lower as compared to Pax-6. In addition, Pdx1 inhibited Pax-6 mediated activation through G3, to which Pdx1 was unable to bind. Moreover, a mutation impairing DNA binding of Pdx1 had no effect on its inhibition on Cdx-2/3. Since Pdx1 interacts directly with Pax-6 and Cdx-2/3 forming heterodimers, we suggest that Pdx1 inhibits glucagon gene transcription through protein to protein interactions with Pax-6 and Cdx-2/3.
- PDHX (Pyruvate dehydrogenase protein X component, mitochondrial) represses the expression of [this protein] by transcriptional regulation (indirect).
  Evidence (PMID 12783165; Homo sapiens, glucagonoma cell): In glucagonoma cells transduced with a Pdx1-encoding lentiviral vector, insulin gene expression was induced while glucagon mRNA levels were reduced by 50 to 60%.

Regulated entity: GCG
Identifier: P01275
Protein name: Pro-glucagon